Organism: Rattus norvegicus
Source: CORUM 5.0

Subunits:
1. Scn3a
2. Scn3b

Complex: Scn3a-Scn3b complex